Curated chemical-gene interactions, Comparative Toxicogenomics Database
Organism: Homo sapiens

The compound results in decreased expression of mRNA:
- IL1B (PMID 29594315)

Interactions in context:
- [the compound co-treated with lipopolysaccharide, E. coli O26-B6] results in decreased expression of CXCL8 mRNA (PMID 29594315)
- [the compound co-treated with Ionomycin co-treated with Tetradecanoylphorbol Acetate] results in decreased expression of IFNG mRNA (PMID 29594315)
- [the compound co-treated with Ionomycin co-treated with Tetradecanoylphorbol Acetate] results in decreased expression of IL2 mRNA (PMID 29594315)

Compound: FR 167653 (MeSH C104334)
